MNXR153536: FMNH2 dependent monooxygenase pentanesulfonate

Reaction: FMNH2 (MNXM1107623) + 1-pentanesulfonate (MNXM73204) + O2 (MNXM735438) = FMN (MNXM1364147) + sulfite (MNXM726339) + Pentanal (MNXM730614) + H2O (WATER)
Not balanced or not checked.

The same reaction in each source database:
- BiGG FDMO5 (FMNH2 dependent monooxygenase pentanesulfonate): FMN C17H19N4O9P + H+ + H2O H2O + Sulfite + Pentanal = Reduced FMN + O2 O2 + Pentanesulfonate
